Organism: Bos taurus
Type: enzyme
General function: Involved in electron carrier activity

Associated metabolites
Heme

Protein: Cytochrome P450 retinoic acid hydroxylase (gene CYP26, UniProt Q45UD4, BMDBP00006)